Pralidoxime mesylate (USAN)
KEGG drug D05590

## Properties
Formula: C7H9N2O. CH3SO3
Exact mass: 232.0518
Mol weight: 232.26

## Efficacy
Antidote (organicphosphorus compound), Acetylcholinesterase (AChE) reactivator

## Targets
ACHE

## Pathways of the targets
Glycerophospholipid metabolism (hsa00564)
Cholinergic synapse (hsa04725)

## Classification
Anatomical Therapeutic Chemical (ATC) classification > V VARIOUS > V03 ALL OTHER THERAPEUTIC PRODUCTS > V03A ALL OTHER THERAPEUTIC PRODUCTS > V03AB Antidotes > V03AB04 Pralidoxime
Target-based classification of drugs > Enzymes > Hydrolases (EC3) > Carboxylic-ester hydrolases > ACHE

## Comment
ATC code: V03AB04
Chemical structure group: DG01153
Product (DG01153): D00469<US> D01572<JP>

## Cross-references
CAS: 154-97-2
PubChem: 47207253
ChEBI: 50240
LigandBox: D05590
NIKKAJI: J252.987D
